# Putative arginine/ornithine antiporter (ydgI, b1605, UniProt P0AAE5)

Organism: Escherichia coli K-12 MG1655
Location: Cell inner membrane; Multi-pass membrane protein
General function: Involved in amino acid transmembrane transporter activity
Specific function: Catalyzes an electroneutral exchange between arginine and ornithine to allow high-efficiency energy conversion in the arginine deiminase pathway